Curated chemical-gene interactions, Comparative Toxicogenomics Database
Organism: Sparus aurata

The compound analog binds to protein:
- ESR1, ESR2A (PMID 19303142)

Compound: Aniline Compounds (MeSH D000814)
